Reaction: Glutaconyl-1-CoA <-> CO2 + Crotonoyl-CoA (SABIO-RK)
Pathways: Benzoate degradation; Butanoate metabolism; Metabolic pathways; Microbial metabolism in diverse environments
KEGG Reaction: R03028
MetaNetX Reaction: MNXR107899
Rhea Reaction: 23973
MetaCyc Reaction: GLUTACONYL-COA-DECARBOXYLASE-RXN

Acidaminococcus fermentans: glutaconyl-CoA decarboxylase (EC 7.2.4.5), gcdA (Q06700). Source: Cloning, sequencing and expression of the gene encoding the carboxytransferase subunit of the biotin-dependent Na+ pump glutaconyl-CoA decarboxylase from Acidaminococcus fermentans in Escherichia coli (PMID 8382157).
  - Glutaconyl-1-CoA => CO2 + Crotonoyl-CoA; cofactor Biotin; recombinant; Vmax 1.9e-06 katal g^-1, Km(Biotin) 0.051 M, concentration(Biotin) 0 to 0.02 M
  - Glutaconyl-1-CoA => CO2 + Crotonoyl-CoA; cofactor N6-D-Biotinyl-L-lysine; recombinant; Km(N6-D-Biotinyl-L-lysine) 0.013 M, Vmax 1e-06 katal g^-1
Acidaminococcus fermentans: glutaconyl-CoA decarboxylase (EC 7.2.4.5), gcdA (Q06700), gcdB (Q9ZAA6), gcdC (Q9ZAA7), gcdD (Q9ZAA8). Source: A biotin-dependent sodium pump: glutaconyl-CoA decarboxylase from Acidaminococcus fermentans (PMID 6293874).
  - Glutaconyl-1-CoA => Crotonoyl-CoA + CO2; activated by Na+; pH 7; concentration(Na+) 0 to 0.005 M, Km(Na+) 0.001 M
  - Glutaconyl-1-CoA => CO2 + Crotonoyl-CoA; activated by Li+; pH 7; Km(Li+) 0.1 M
  - Glutaconyl-1-CoA => CO2 + Crotonoyl-CoA; activated by Na+, Li+; pH 7; concentration(Li+) 0.02 M, Km(Na+) 0.005 M
Acidaminococcus fermentans: glutaconyl-CoA decarboxylase (EC 7.2.4.5), gcdA (Q06700), gcdB (Q9ZAA6), gcdC (Q9ZAA7), gcdD (Q9ZAA8), gcdA (Q06700). Source: The sodium pump glutaconyl-CoA decarboxylase from Acidaminococcus fermentans. Specific cleavage by n-alkanols (PMID 2422027).
  - Glutaconyl-1-CoA => CO2 + Crotonoyl-CoA; activated by Na+; cofactor Biotin; rate law Activation; pH 6.5, 37 °C; Km(Biotin) 0.04 M, concentration(Biotin) 0 to 0.05 M, concentration(Na+) 0.02 M
  - Glutaconyl-1-CoA => Crotonoyl-CoA + CO2; activated by Na+; cofactor Biotin methyl ester; rate law Activation; pH 6.5, 37 °C; concentration(Na+) 0.02 M, Km(Biotin methyl ester) 0.01 M